bisphenol Z
organism not stated, Comparative Toxicogenomics Database, MeSH C517113

Interactions in context:
- bisphenol Z inhibits the reaction [Estradiol binds to ESR1 protein] (PMID 31289329)
- bisphenol Z inhibits the reaction [SLCO1C1 protein results in increased uptake of Thyroxine] (PMID 38761188)
